Organism: Bothrops insularis
EC: 3.4.24.-
Specific function: non-hemorrhagic proteinase that activates prothrombin (F2) calcium-independently. Activates factor X (F10) and hydrolyzes the Aalpha-chain and more slowly the Bbeta-chain of fibrin and fibrinogen without affecting the gamma chain. It induces neither detachment nor apoptosis of human endothelial cells and is also not able to trigger an endothelial proinflammatory cell response. Nitric oxide and prostacyclin levels released by endothelial cells are significantly increased after treatment with insularinase A.inhibits platelet aggregation induced by ADP, thrombin, platelet-activating factor and collagen. Acts by inhibiting fibrinogen interaction with platelet receptors GPIIb/GPIIIa (ITGA2B/ITGB3) (By similarity).
Domains: Pep_M12B_propep (PF01562), Reprolysin (PF01421), Disintegrin (PF00200)

Associated metabolites
Fibrin

Gene Ontology
Cellular component: extracellular region
Molecular function: toxin activity; peptidase activator activity; metalloendopeptidase activity; metal ion binding

References
PMID 16006246, PMID 12459276

Protein: Zinc metalloproteinase/disintegrin (UniProt Q5XUW8, HMDBP13524)